endocardium differentiation enabled by itga4 Drer and itga5 Drer
Organism: Danio rerio
Type: Gene Ontology causal activity model
Gene products: itga4, itga5

Activities:
1. activity of itga4 [genetic interaction: PMID 32628938]
   is causally upstream of or within endocardial cell differentiation [genetic interaction: PMID 32628938]
2. activity of itga5 [genetic interaction: PMID 32628938]
   is causally upstream of or within endocardial cell differentiation [genetic interaction: PMID 32628938]